Curated chemical-gene interactions, Comparative Toxicogenomics Database
Organism: Caenorhabditis elegans

Interactions in context:
- the compound results in increased activity of [UNC-49 protein alternative form binds to UNC-49 protein alternative form] (PMID 12642390)

Compound: Pentobarbital (MeSH D010424)
